orcinol 2-monooxygenase
Rhea reaction RHEA:19601

Enzyme classification: EC 1.14.13.6, orcinol 2-monooxygenase
Equation: orcinol + NADH + O2 + H(+) = 2,3,5-trihydroxytoluene + NAD(+) + H2O
Participants:
- orcinol: CHEBI:16536; formula C7H8O2, charge 0; SMILES Cc1cc(O)cc(O)c1
- NADH [NADH(2−)]: CHEBI:57945; formula C21H27N7O14P2, charge -2; SMILES NC(=O)C1=CN([C@@H]2O[C@H](COP(=O)([O-])OP(=O)([O-])OC[C@H]3O[C@@H](n4cnc5c(N)ncnc54)[C@H](O)[C@@H]3O)[C@@H](O)[C@H]2O)C=CC1
- O2 [dioxygen]: CHEBI:15379; formula O2, charge 0; SMILES O=O
- H(+) [hydron]: CHEBI:15378; formula H, charge 1; SMILES [H+]
- 2,3,5-trihydroxytoluene: CHEBI:17185; formula C7H8O3, charge 0; SMILES Cc1cc(O)cc(O)c1O
- NAD(+) [NAD(1−)]: CHEBI:57540; formula C21H26N7O14P2, charge -1; SMILES NC(=O)c1ccc[n+]([C@@H]2O[C@H](COP(=O)([O-])OP(=O)([O-])OC[C@H]3O[C@@H](n4cnc5c(N)ncnc54)[C@H](O)[C@@H]3O)[C@@H](O)[C@H]2O)c1
- H2O [water]: CHEBI:15377; formula H2O, charge 0; SMILES O
Reaction SMILES (left to right): CC1=CC(O)=CC(O)=C1.NC(=O)C1=CN([C@@H]2O[C@H](COP(=O)([O-])OP(=O)([O-])OC[C@H]3O[C@@H](N4C=NC5=C4N=CN=C5N)[C@H](O)[C@@H]3O)[C@@H](O)[C@H]2O)C=CC1.O=O.[H+]>>CC1=CC(O)=CC(O)=C1O.NC(=O)C1=CC=C[N+]([C@@H]2O[C@H](COP(=O)([O-])OP(=O)([O-])OC[C@H]3O[C@@H](N4C=NC5=C4N=CN=C5N)[C@H](O)[C@@H]3O)[C@@H](O)[C@H]2O)=C1.[H]O[H]
Status: approved, chemically balanced.
Gene Ontology function: GO:0018661 orcinol 2-monooxygenase activity
Cross-references: MetaCyc ORCINOL-2-MONOOXYGENASE-RXN; KEGG R02830

Literature: PMID:1126936, PMID:11945483, PMID:220242
